Reaction: ATP + 3'-deoxy-AMP <-> ADP + 3'-deoxy-ADP (SABIO-RK)

Escherichia coli: adenylate kinase (EC 2.7.4.3), adk (P69441). Source: Structural and catalytic characteristics of Escherichia coli adenylate kinase (PMID 3027060).
  - ATP + 3'-deoxy-AMP => ADP + 3'-deoxy-ADP; recombinant; pH 7.4, 27 °C; Vmax 0.01588 M s^-1 g^-1, concentration(unknown compound) 0.002 to 0.05 mg/ml, concentration(ATP) 0.001 M, Km(3'-deoxy-AMP) 0.00027 M